ModelSEED biochemistry: compounds

N-Ac-L-Met-L-Lys-Membrane-Protein (cpd37202): formula C7H12NO2RS, charge 0; SMILES *C(=O)[C@H](CCSC)NC(C)=O; synonyms Ac-Met residue; N-acetylmethionyl residue; N-terminal N(alpha)-acetyl-L-methionine residue; a [transmembrane protein]-N-terminal-Nalpha-acetyl-L-methionine; an N-terminal Nalpha-acetyl-L-methionyl-[transmembrane protein]; an N-terminal-Nalpha-acetyl-L-methionyl-[protein]; MetaCyc N-Ac-L-Met-L-Lys-Membrane-Protein, N-terminal-N-Ac-L-methionyl-Protein, N-terminal-NAc-L-methionyl-Tubulin; ChEBI 133414; reaction: Acetyl-CoA + L-methionyl--Membrane-Protein <=> CoA + H+ + N-Ac-L-Met-L-Lys-Membrane-Protein (rxn42225)
Marinolic-Acids (cpd37204): formula C25H40O8R, charge -1; SMILES *C(/C(C)=C/C(=O)OCCCCCCCC(=O)[O-])[C@@H]1OC[C@H](C/C=C/[C@@H](C)[C@H](C)O)[C@@H](O)[C@H]1O; synonyms a marinolate; a marinolic acid; MetaCyc Marinolic-Acids; reaction: ATP + CoA + Marinolic-Acids <=> PPi + AMP + Marinoloyl-Coa (rxn43755)
CPD-20303 (cpd37205): formula C5H7OR, charge 0; SMILES *C/C(C)=C/C=O; synonyms a polyprenal; MetaCyc CPD-20303; reaction: H2O + O2 + CPD-20305 <=> H2O2 + L-Cysteine + CPD-20303 (rxn48079)
CPD-15990 (cpd37211): formula C12H22O11, charge 0; SMILES OC[C@H]1OC(OC2O[C@H](CO)[C@@H](O)[C@H](O)[C@H]2O)[C@H](O)[C@@H](O)[C@@H]1O; InChIKey HDTRYLNUVZCQOY-MFAKQEFJSA-N; MetaCyc CPD-15990; reaction: H+ [inside] + PTSH-PHOSPHORYLATED [inside] + CPD-15990 [outside] <=> Protein-Histidines [inside] + CPD-15991 [inside] (rxn42962)
20-Glc-Glc-Protopanaxadiol-ginsenosides (cpd37216): formula C42H71O13R, charge 0; SMILES *O[C@H]1CC[C@]2(C)[C@H]3C[C@@H](O)[C@@H]4[C@@H](C(C)(CCC=C(C)C)O[C@@H]5O[C@H](CO[C@@H]6O[C@H](CO)[C@@H](O)[C@H](O)[C@H]6O)[C@@H](O)[C@H](O)[C@H]5O)CC[C@@]4(C)[C@]3(C)CC[C@H]2C1(C)C; synonyms a protopanaxadiol-type ginsenoside with two glucosyl residues at position 20; MetaCyc 20-Glc-Glc-Protopanaxadiol-ginsenosides; reaction: H2O + 20-Glc-Glc-Protopanaxadiol-ginsenosides <=> D-Glucose + 20-Glc-Protopanaxadiol-ginsenosides (rxn47745)
GlgE-Glycogen (cpd37217): formula C186H310O155R2, charge 0; SMILES *O[C@H]1O[C@H](CO)[C@@H](O[C@H]2O[C@H](C)[C@@H](O[C@H]3O[C@H](CO)[C@@H](O[C@H]4O[C@H](CO[C@H]5O[C@H](CO)[C@@H](O[C@H]6O[C@H](CO)[C@@H](O[C@H]7O[C@H](CO)[C@@H](O[C@H]8O[C@H](CO)[C@@H](O[C@H]9O[C@H](CO)[C@@H](O[C@H]%10O[C@H](CO)[C@@H](O[C@H]%11O[C@H](CO)[C@@H](O)[C@H](O)[C@H]%11O)[C@H](O)[C@H]%10O)[C@H](O)[C@H]9O)[C@H](O)[C@H]8O)[C@H](O)[C@H]7O)[C@H](O)[C@H]6O)[C@H](O)[C@H]5O)[C@@H](O[C@H]5O[C@H](CO)[C@@H](O[C@H]6O[C@H](CO)[C@@H](O[C@H]7O[C@H](CO)[C@@H](O[C@H]8O[C@H](CO)[C@@H](O[C@H]9O[C@H](CO[C@H]%10O[C@H](CO)[C@@H](O[C@H]%11O[C@H](CO)[C@@H](O[C@H]%12O[C@H](CO)[C@@H](O[C@H]%13O[C@H](CO[C@H]%14O[C@H](CO)[C@@H](O[C@H]%15O[C@H](CO)[C@@H](O[C@H]%16O[C@H](CO)[C@@H](O[C@H]%17O[C@H](CO)[C@@H](O[C@H]%18O[C@H](CO)[C@@H](O[C@H]%19O[C@H](CO)[C@@H](O[C@H]%20O[C@H](CO)[C@@H](O)[C@H](O)[C@H]%20O)[C@H](O)[C@H]%19O)[C@H](O)[C@H]%18O)[C@H](O)[C@H]%17O)[C@H](O)[C@H]%16O)[C@H](O)[C@H]%15O)[C@H](O)[C@H]%14O)[C@@H](O[C@H]%14O[C@H](CO)[C@@H](O[C@H]%15O[C@H](CO)[C@@H](O[C@H]%16O[C@H](CO)[C@@H](O)[C@H](O)[C@H]%16O)[C@H](O)[C@H]%15O)[C@H](O)[C@H]%14O)[C@H](O)[C@H]%13O)[C@H](O)[C@H]%12O)[C@H](O)[C@H]%11O)[C@H](O)[C@H]%10O)[C@@H](O[C@H]%10O[C@H](CO)[C@@H](O*)[C@H](O)[C@H]%10O)[C@H](O)[C@H]9O)[C@H](O)[C@H]8O)[C@H](O)[C@H]7O)[C@H](O)[C@H]6O)[C@H](O)[C@H]5O)[C@H](O)[C@H]4O)[C@H](O)[C@H]3O)[C@H](O)[C@H]2O)[C@H](O)[C@H]1O; synonyms a GlgE-glycogen; a mycobacterial alpha-D-glucan; MetaCyc GlgE-Glycogen; reaction: 1-4-alpha-D-Glucan <=> GlgE-Glycogen (rxn47237)
N-terminal-N-Ac-L-alanine (cpd37220): formula C5H8NO2R, charge 0; SMILES *C(=O)[C@H](C)NC(C)=O; synonyms a [protein] N-terminal N-acetyl-L-alanine; an N-terminal N-acetyl-L-alanyl-[protein]; MetaCyc N-terminal-N-Ac-L-alanine; reaction: Acetyl-CoA + N-terminal-L-alanine <=> CoA + H+ + N-terminal-N-Ac-L-alanine (rxn42729)
n-Acetyl-n-2-keto-compounds (cpd37221): formula C5H6O2R2, charge 0; SMILES *C(=O)C[C@H](*)C(C)=O; synonyms an n-acetyl-(n-2)-oxo-compound; MetaCyc n-Acetyl-n-2-keto-compounds; reaction: Pyruvate + H+ + Unsaturated-carbonyl-compounds <=> CO2 + n-Acetyl-n-2-keto-compounds (rxn42082)
3-OH-Meromycolyl-ACP-24-to-45 (cpd37226): formula C38H71N3O10PR3S, charge -2; SMILES *CCCCCCCCCCCCCCCCCCCCC[C@@H](O)CC(=O)SCCNC(=O)CCNC(=O)[C@H](O)C(C)(C)COP(=O)([O-])OC[C@H]([NH2+]*)C(*)=O; synonyms a 3-hydroxymeromycolyl-[acp] with a chain length between 24 and 45; MetaCyc 3-OH-Meromycolyl-ACP-24-to-45; reaction: 3-OH-Meromycolyl-ACP-24-to-45 <=> H2O + Trans-Delta2-meromycolyl-ACP-24-to-45 (rxn47188)
1iNisup6sup-ethenoadenine-in-DNA (cpd37228): formula C12H11N5O9P2R2, charge -2; SMILES *OP(=O)([O-])OC[C@H]1O[C@@H](n2cnc3c2ncn2ccnc32)C[C@@H]1OP(=O)([O-])O*; synonyms 1,N6-ethenoadenine in DNA; MetaCyc 1iNisup6sup-ethenoadenine-in-DNA; reaction: H2O + O2 + 2-Oxoglutarate + 1iNisup6sup-ethenoadenine-in-DNA <=> CO2 + Succinate + Glyoxal + DNA-Adenines (rxn42817)
Dipeptidyl-Peptidase-III-Substrates (cpd37232): formula C6H8N3O4R4, charge 1; SMILES *OC(=O)[C@H](*)NC(=O)[C@H](*)NC(=O)[C@H](*)[NH3+]; synonyms a dipeptidyl-peptidase III substrate; MetaCyc Dipeptidyl-Peptidase-III-Substrates; reaction: H2O + Dipeptidyl-Peptidase-III-Substrates <=> H+ + DIPEPTIDES + Peptides-holder (rxn40528)
ligated-tRNAs-with-2prime-5prime-linkage (cpd37236): synonyms a ligated tRNA with a 2'-5' linkage; MetaCyc ligated-tRNAs-with-2prime-5prime-linkage; reaction: Pre-tRNA-3-prime-half-molecules + Pre-tRNA-5-prime-half-molecules <=> ligated-tRNAs-with-2prime-5prime-linkage (rxn43565)
Glucuronans (cpd37243): formula C18H21O19R2, charge -3; SMILES *O[C@@H]1O[C@H](C(=O)[O-])[C@@H](O[C@@H]2O[C@H](C(=O)[O-])[C@@H](O[C@@H]3O[C@H](C(=O)[O-])[C@@H](O*)[C@H](O)[C@H]3O)[C@H](O)[C@H]2O)[C@H](O)[C@H]1O; synonyms a (1,4)-beta-D-glucuronan; a glucuronan; MetaCyc Glucuronans
Beta-Phycoerythrocyanins-PCB155 (cpd37246): formula C36H42N5O7R2S, charge -1; SMILES *[NH2+][C@@H](CSC(C)C1C(Cc2[nH]c(/C=c3\[nH]c(=CC4=NC(=O)C(CC)=C4C)c(C)c3CCC(=O)[O-])c(CCC(=O)[O-])c2C)=NC(=O)[C@@H]1C)C(*)=O; synonyms a [phycoerythrocyanin beta-subunit]-Cys155-PCB; a [phycoerythrocyanin beta-subunit]-Cys155-phycocyanobilin; MetaCyc Beta-Phycoerythrocyanins-PCB155; reaction: Beta-Phycoerythrocyanins-PCB155 <=> L-Cysteine-Desulfurases + (2R,3E)-phycocyanobilin (rxn41244)
Pseudomonic-Acid-B-ACP (cpd37248): formula C40H68N3O17PR2S, charge 0; SMILES *[NH2+][C@@H](COP(=O)([O-])OCC(C)(C)[C@@H](O)C(=O)NCCC(=O)NCCSC(=O)CCCCCCCCOC(=O)/C=C(\C)C[C@@H]1OC[C@](O)(CC2OC2[C@@H](C)[C@H](C)O)[C@@H](O)[C@H]1O)C(*)=O; synonyms pseudomonic acid B-[mAcpE]; MetaCyc Pseudomonic-Acid-B-ACP; reaction: O2 + 2 H+ + 2 Reduced-ferredoxins + Pseudomonic-Acid-B-ACP <=> 2 H2O + 2 Oxidized-ferredoxins + MupU-Product (rxn47691)
Glycerolipid-vernolate (cpd37252): formula C18H31O2R, charge 0; SMILES *C(=O)CCCCCCC/C=C\CC1OC1CCCCC; synonyms a [glycerolipid]-vernolate; MetaCyc Glycerolipid-vernolate; reaction: O2 + 2 H+ + 2 FERROCYTOCHROME-B5 + Linoleoyl-groups <=> H2O + 2 FERRICYTOCHROME-B5 + Glycerolipid-vernolate (rxn42018)
Coelenterazine-binding-proteins (cpd37253): synonyms an apo-[coelenterazine-binding protein]; MetaCyc Coelenterazine-binding-proteins; reaction: Coelenterazines + Coelenterazine-binding-proteins <=> Coelenterazine-CBP (rxn42061)
CPD-18579 (cpd37254): formula C101H181O18R6, charge 0; SMILES *CCCCCCCCCCCCC[C@@H](*)C[C@@H](C)C[C@@H](C)C[C@@H](C)C(=O)O[C@H](CCCCCCCCCCCCC*c1ccc(O[C@@H]2O[C@@H](C)[C@H](O)[C@@H](O[C@@H]3O[C@@H](C)[C@H](O)[C@@H](O[C@@H]4O[C@@H](C)[C@@H](OC)[C@@H](OC)[C@@H]4OC)[C@H]3O)[C@H]2OC)cc1)C[C@@H](CCCC[C@H](C)[C@@H](C*)OC)OC(=O)[C@H](C)C[C@H](C)C[C@H](C)C[C@H](*)CCCCCCCCCCCCC*; synonyms PGL-tb; a [2,3,4-tri-O-methyl-alpha-L-fucopyranosyl-(1->3)-alpha-L-rhamnopyranosyl-(1->3)-2-O-methyl-alpha-L-rhamnopyranosyl] dimycocerosyl phenol-phthiocerol; dimycocerosyl triglycosyl phenolphthiocerol; triglycosyl dimycocerosyl phenolphthiocerol; MetaCyc CPD-18579; reaction: S-Adenosyl-L-methionine + CPD-18684 <=> S-Adenosyl-homocysteine + H+ + CPD-18579 (rxn43093)
L-methionyl-L-asparaginyl-Protein (cpd37257): formula C9H17N3O3RS, charge 1; SMILES *C(=O)[C@H](CC(N)=O)NC(=O)[C@@H]([NH3+])CCSC; synonyms Met-Asp(1+) residue; N-terminal L-methionyl-L-asparagine residue; an L-methionyl-L-asparaginyl-[protein]; an N-terminal-L-methionyl-L-asparaginyl-[protein]; methionylasparaginyl(1+) residue; MetaCyc L-methionyl-L-asparaginyl-Protein; ChEBI 133356; reaction: Acetyl-CoA + L-methionyl-L-asparaginyl-Protein <=> CoA + H+ (rxn40712)
Lipid-sterculate (cpd37260): formula C19H33OR, charge 0; SMILES *C(=O)CCCCCCCC1=C(CCCCCCCC)C1; synonyms a [phospholipid]-2-octyl-1-cyclopropene-1-octanoate; a [phospholipid]-sterculate; a [phospholipid]-sterculic acid; MetaCyc Lipid-sterculate; reaction: O2 + Donor-H2 + Lipid-dihydrosterculate <=> 2 H2O + Acceptor + Lipid-sterculate (rxn41799)
Apiofuranosylglu-7-hydroxyisoflavonoids (cpd37261): formula C26H22O12R8, charge 0; SMILES *c1cc(C2C(=O)c3c(*)c(*)c(O[C@@H]4O[C@@H](CO[C@@H]5OC[C@](O)(CO)[C@H]5O)[C@@H](O)[C@H](O)[C@H]4O)c(*)c3OC2*)c(*)c(*)c1*; synonyms a 7-[beta-D-apiofuranosyl-(1->6)-beta-D-glucopyranosyloxy]isoflavonoid; MetaCyc Apiofuranosylglu-7-hydroxyisoflavonoids; reaction: H2O + Apiofuranosylglu-7-hydroxyisoflavonoids <=> 7-hydroxyisoflavones + beta-D-apiofuranosyl-(1->6)-D-glucose (rxn44285)
CPD-19304 (cpd37262): formula C97H165N18O70P5R, charge -5; SMILES *C[C@H](O)[C@H](O)[C@@H](COP(=O)([O-])OC[C@H](O)[C@H](O)[C@@H](COP(=O)([O-])OC[C@@H](O)COP(=O)([O-])OC[C@@H](O)COP(=O)([O-])O[C@H]1[C@H](O)[C@H](NC(C)=O)[C@H](OC2[C@@H](CO)O[C@H](OP(=O)([O-])OC[C@H]3O[C@H](O)[C@H](NC(C)=O)[C@@H](O[C@H](C)C(=O)N[C@@H](C)C(=O)N[C@H](CCC(=O)N[C@@H](CCCCNC(=O)CNC(=O)CNC(=O)CNC(=O)CNC(=O)C[NH3+])C(=O)N[C@H](C)C(=O)N[C@H](C)C(=O)[O-])C(N)=O)[C@@H]3O[C@@H]3O[C@H](CO)[C@@H](O)[C@H](O)[C@H]3NC(C)=O)[C@H](NC(C)=O)[C@H]2O)O[C@@H]1CO)O[C@H]1O[C@H](CO)[C@@H](O)[C@H](O)[C@H]1NC(C)=O)O[C@@H]1O[C@H](CO)[C@@H](O)[C@H](O)[C@H]1NC(C)=O; synonyms 4-O-[2-O-(N-acetyl-glucosaminyl)-ribityl phosphate]n-(ribityl)-di-[(2R)-glycerophospho]-N-acetyl-beta-D-mannosaminyl-(1->4)-N-acetyl-alpha-D-glucosaminyl-[peptidoglycan]; [(2-GlcNAc)-Rib-ol-P]n-Gro-P-Gro-P-beta-D-ManNAc-(1->4)-alpha-D-GlcNAc-PP-peptidoglycan; MetaCyc CPD-19304; reaction: H2O + Rbo-P-Teichoic-aureus-peptidoglycan <=> H+ + D-Alanine + CPD-19304 (rxn44899)
phosphoethanolamine-cellulose (cpd37265): formula C28H52N2O25P2R2, charge 0; SMILES *[C@H]1[C@H](O)[C@@H](O)[C@H](O[C@H]2[C@H](O)[C@@H](O)[C@H](O[C@H]3[C@H](O)[C@@H](O)[C@H](O[C@H]4[C@H](O)[C@@H](O)[C@H](*)O[C@@H]4COP(=O)([O-])OCC[NH3+])O[C@@H]3CO)O[C@@H]2COP(=O)([O-])OCC[NH3+])O[C@@H]1CO; synonyms pEtN cellulose; phosphoethanolamine cellulose; MetaCyc phosphoethanolamine-cellulose; reaction: CELLULOSE + 2 L-1-PHOSPHATIDYL-ETHANOLAMINE <=> 2 1,2-Diacyl-sn-glycerol + phosphoethanolamine-cellulose (rxn41182)
Copper (cpd37270): formula Cu, charge 0, mass 63.0; SMILES [Cu]; InChIKey RYGMFSIKBFXOCR-UHFFFAOYSA-N; KEGG C00070
Nickel (cpd37271): formula Ni, charge 0, mass 59.0; SMILES [Ni]; InChIKey PXHVJJICTQNCMI-UHFFFAOYSA-N; KEGG C00291
Manganese (cpd37272): formula Mn, charge 0, mass 55.0; SMILES [Mn]; InChIKey PWHULOQIROXLJO-UHFFFAOYSA-N; KEGG C00034
Cadmium (cpd37273): formula Cd, charge 0, mass 112.0; SMILES [Cd]; InChIKey BDOSMKKIYDKNTQ-UHFFFAOYSA-N; KEGG C01413
Silver (cpd37274): formula Ag, charge 0, mass 108.0; SMILES [Ag]; InChIKey BQCADISMDOOEFD-UHFFFAOYSA-N; KEGG C06710
Molybdenum (cpd37275): formula Mo, charge 0, mass 96.0; SMILES [Mo]; InChIKey ZOKXTWBITQBERF-UHFFFAOYSA-N; KEGG C00150
Lead (cpd37276): formula H2Pb, charge 0, mass 207.0; SMILES [PbH2]; InChIKey FOSOXHMVHOGFCF-UHFFFAOYSA-N; KEGG C06696
basic blue 9 (cpd37278): formula C16H18N3S, charge 1, mass 284.0; SMILES CN(C)c1ccc2nc3ccc(N(C)C)cc3[s+]c2c1; InChIKey RBTBFTRPCNLSDE-UHFFFAOYSA-N; synonyms methylene blue anhydrous; MetaCyc CPD0-1625